Relations of Homo sapiens 3-oxodecanoyl-CoA(4-) in HumanCyc, through Pathway Commons
These relations were computed from reaction records, so a cited paper may support only one of the underlying steps.

3-oxodecanoyl-CoA(4-) is produced from acetyl-CoA(4-); octanoyl-CoA(4-).